Reaction: Seryl-Tryptophanyl-Histidine (MNXM744883) [side 1] = Seryl-Tryptophanyl-Histidine (MNXM744883) [side 2]
Mass and charge balanced. Transport between compartments.
Compounds:
- Seryl-Tryptophanyl-Histidine (MNXM744883; biggM:sertrphis), C20H24N6O5, charge 0, SMILES N[C@H](CO)C(=O)N[C@@H](CC1=CNC2=C1C=CC=C2)C(=O)N[C@H](CC1=CNC=N1)C(=O)O

The same reaction in each source database:
- BiGG: Seryl-Tryptophanyl-Histidine [model boundary] = Seryl-Tryptophanyl-Histidine [extracellular]

Names: Exchange of SerTrpHis

Source identifiers: BiGG EX_sertrphis_e
MetaNetX MNXR157098
